SynGO synapse annotation of Slc8a2
GO-CAM causal activity model. Organism: Rattus norvegicus.
Rationale: Ultrastructural localization of NCX2 in the cerebral cortex and hippocampus. Preembedding immunoperoxidase and silver-enhanced immunogold procedures were used. Figure 5c presents a large labelled dendritic profile with multiple axon terminals contacting it, all unable. Labelling of NCX2 on the mitochondrial membrane in this dendrite is seen, as well as associated to microtubules and to the plasma membrane near the postsynaptic plasma membrane. Figure 5d - labelling in a distal dendrite contacted by one axonal terminal. Figure 5e - a labelled dendritic spine. Table 1 presents a quantification of the immunolabeling, and shows that a large portion of NCX2 profiles the cerebral cortex and in the hippocampus are in dendrites and spines. antibody: a hybridoma cell-produced monoclonal IgM antibody (W1C3). Figure 1 demonstrated antibody specificity in western blotting of hippocampus, heart and cortex homogenates in comparison with a recombinant protein produced in HEK cells. Strong WB signals with little cross-reactivity are a good indication for the antibody specificity.. Experimental description: 'Sprague-Dawley male adult albino rats (200-300 g) were used in these studies'
Gene products: Slc8a2

Annotated activities:
1. activity of Slc8a2 [PMID 16914199]
   occurs in: postsynaptic membrane (part of cerebral cortex) [PMID 16914199]
2. activity of Slc8a2 [PMID 16914199]
   occurs in: postsynaptic membrane (part of hippocampal formation) [PMID 16914199]